Regulated entity: Methylcrotonyl-CoA carboxylase complex
Type: complex
Organism: Homo sapiens
Identifier: SIGNOR-C722
Members: MCCC2, MCCC1

Curated causal relations that act on it:
MCCC1 (Methylcrotonoyl-CoA carboxylase subunit alpha, mitochondrial) is a component of Methylcrotonyl-CoA carboxylase complex (complex).
  Evidence (PMID 17360195; Homo sapiens): The current study reports the use of baculovirus system to express functionally active human recombinant 3-methylcrotonyl-CoA carboxylase (MCCC), a heteromultimeric complex that is composed of alpha and beta subunits which are encoded by distinct genes. 3-Methylcrotonyl-CoA carboxylase (MCCC; EC 6.4.1.4)1 is a mitochondrial enzyme that catalyzes the conversion of 3-methylcrotonyl-CoA to 3-methylglutaconyl-CoA, a critical step for leucine and isovaleric acid catabolism in species including mammals, plants and bacteria

MCCC2 (Methylcrotonoyl-CoA carboxylase beta chain, mitochondrial) is a component of Methylcrotonyl-CoA carboxylase complex (complex).
  Evidence (PMID 17360195; Homo sapiens): The current study reports the use of baculovirus system to express functionally active human recombinant 3-methylcrotonyl-CoA carboxylase (MCCC), a heteromultimeric complex that is composed of alpha and beta subunits which are encoded by distinct genes. 3-Methylcrotonyl-CoA carboxylase (MCCC; EC 6.4.1.4)1 is a mitochondrial enzyme that catalyzes the conversion of 3-methylcrotonyl-CoA to 3-methylglutaconyl-CoA, a critical step for leucine and isovaleric acid catabolism in species including mammals, plants and bacteria